Reaction: CO2 (MNXM13) + 5,6-dihydroxyindole (MNXM730705) = H(+) (MNXM1) + L-dopachrome (MNXM726109)
Mass and charge balanced.
Compounds:
- CO2 (MNXM13; chebi:16526), CO2, charge 0, SMILES O=C=O
- 5,6-dihydroxyindole (MNXM730705; chebi:27404), C8H7NO2, charge 0, SMILES OC1=C(O)C=C2NC=CC2=C1
- H(+) (MNXM1; mnx:PROTON), H, charge 1, SMILES [H+]
- L-dopachrome (MNXM726109; chebi:57509), C9H6NO4, charge -1, SMILES O=C1C=C2C[C@@H](C(=O)[O-])NC2=CC1=O

The same reaction in each source database:
- BiGG: CO2 CO2 + Dopaminochrome = H+ + L-Dopachrome
- KEGG: L-Dopachrome <=> 5,6-Dihydroxyindole + CO2
- MetaCyc: H+ + L-dopachrome => 5,6-dihydroxyindole + CO2
- ModelSEED: H+ + L-Dopachrome = CO2 + DHI
- VMH: h + L-dopachromate => Carbon dioxide + dopaminochrome
- VMH: h + L-dopachromate => Carbon dioxide + 5,6-Dihydroxyindole

Names: L-Dopachrome Decarboxylation; R03674; L-Dopachrome:oxygen oxidoreductase

Source identifiers: BiGG DOPACHRMDC, KEGG R03674, MetaCyc RXN-11403, ModelSEED rxn02611, VMH DOPACHRMDC, VMH HMR_9733
MetaNetX MNXR197888
